# 3-benzylmalate:NAD+ oxidoreductase (decarboxylating)
KEGG reaction R10502

Equation
3-Benzylmalic acid + NAD+ <=> 2-Oxo-4-phenylbutyric acid + CO2 + NADH + H+

Compounds
- NAD+ (C00003, C21H28N7O14P2)
- NADH (C00004, C21H29N7O14P2)
- CO2 (C00011, CO2)
- H+ (C00080, H)
- 2-Oxo-4-phenylbutyric acid (C20327, C10H10O3)
- 3-Benzylmalic acid (C20654, C11H12O5)

Substrate-product pairs
- NAD+ / NADH (RC00001)
- 2-Oxo-4-phenylbutyric acid / 3-Benzylmalic acid (RC00114)

Pathways
- Phenylalanine, tyrosine and tryptophan biosynthesis (map00400)
- Metabolic pathways (map01100)
- 2-Oxocarboxylic acid metabolism (map01210)

Enzymes
- (EC 1.1.1.-)

Orthologs
- 3-benzylmalate dehydrogenase (hphB, K17750)
